# Polyprotein P1234 (gene (REFSEQ) GETAH VIRUS; NSP1234 POLYPROTEIN, UniProt Q5Y389, HMDBP12386); also called P1234, Non-structural polyprotein

Organism: Getah virus
EC: 2.1.1.-, 2.7.7.-, 3.4.22.-, 3.6.1.15, 3.6.1.74, 3.6.4.13, 3.2.2.-, 2.7.7.19, 2.7.7.48
Specific function: Inactive precursor of the viral replicase, which is activated by cleavages carried out by the viral protease nsP2.The early replication complex formed by the polyprotein P123 and nsP4 synthesizes minus-strand RNAs (By similarity). As soon P123 is cleaved into mature proteins, the plus-strand RNAs synthesis begins (By similarity).The early replication complex formed by the polyprotein P123' and nsP4 synthesizes minus-strand RNAs (Probable). Polyprotein P123' is a short-lived polyprotein that accumulates during early stage of infection (Probable). As soon P123' is cleaved into mature proteins, the plus-strand RNAs synthesis begins (Probable).Cytoplasmic capping enzyme that catalyzes two virus-specific reactions: methyltransferase and nsP1 guanylyltransferase (By similarity). mRNA-capping is necessary since all viral RNAs are synthesized in the cytoplasm, and host capping enzymes are restricted to the nucleus (Probable). The enzymatic reaction involves a covalent link between 7-methyl-GMP and nsP1, whereas eukaryotic capping enzymes form a covalent complex only with GMP (By similarity). nsP1 capping consists in the following reactions: GTP is first methylated into 7-methyl-GMP and then is covalently linked to nsP1 to form the m7GMp-nsP1 complex from which 7-methyl-GMP complex is transferred to the mRNA to create the cap structure (By similarity). NsP1 is needed for the initiation of the minus-strand RNAs synthesis (By similarity). Probably serves as a membrane anchor for the replication complex composed of nsP1-nsP4 (By similarity). Palmitoylated nsP1 is remodeling host cell cytoskeleton, and induces filopodium-like structure formation at the surface of the host cell (By similarity).Multifunctional protein whose N-terminus is part of the RNA polymerase complex and displays NTPase, RNA triphosphatase and helicase activities (By similarity). NTPase and RNA triphosphatase are involved in viral RNA capping and helicase keeps a check on the dsRNA replication intermediates (By similarity). The C-terminus harbors a protease that specifically cleaves the polyproteins and releases the mature proteins (By similarity). Required for the shutoff of minus-strand RNAs synthesis (By similarity). Specifically inhibits the host IFN response by promoting the nuclear export of host STAT1 (By similarity). Also inhibits host transcription by inducing rapid proteasome-dependent degradation of POLR2A, a catalytic subunit of the RNAPII complex (By similarity). The resulting inhibition of cellular protein synthesis serves to ensure maximal viral gene expression and to evade host immune response (By similarity).Seems to be essential for minus-strand RNAs and subgenomic 26S mRNAs synthesis (By similarity). Displays mono-ADP-ribosylhydrolase activity (Probable). ADP-ribosylation is a post-translational modification that controls various processes of the host cell and the virus probably needs to revert it for optimal viral replication (Probable). Binds proteins of FXR family and sequesters them into the viral RNA replication complexes thereby inhibiting the formation of host stress granules on viral mRNAs (Probable). The nsp3'-FXR complexes bind viral RNAs and probably orchestrate the assembly of viral replication complexes, thanks to the ability of FXR family members to self-assemble and bind DNA (Probable).Seems to be essential for minus-strand RNAs and subgenomic 26S mRNAs synthesis (By similarity). Displays mono-ADP-ribosylhydrolase activity (By similarity). ADP-ribosylation is a post-translantional modification that controls various processes of the host cell and the virus probably needs to revert it for optimal viral replication (By similarity). Binds proteins of G3BP family and sequesters them into the viral RNA replication complexes thereby inhibiting the formation of host stress granules on viral mRNAs (By similarity). The nsp3-G3BP complexes bind viral RNAs and probably orchestrate the assembly of viral replication complexes, thanks to the ability of G3BP family members to self-assemble and bind DNA (By similarity).RNA dependent RNA polymerase (By similarity). Replicates genomic and antigenomic RNA by recognizing replications specific signals. The early replication complex formed by the polyprotein P123 and nsP4 synthesizes minus-strand RNAs (By similarity). The late replication complex composed of fully processed nsP1-nsP4 is responsible for the production of genomic and subgenomic plus-strand RNAs (By similarity). The core catalytic domain of nsP4 also possesses terminal adenylyltransferase (TATase) activity that is probably involved in maintenance and repair of the poly(A) tail, an element required for replication of the viral genome (By similarity).
Domains: A1pp; (PF01661), RdRP_2 (PF00978), Viral_helicase1 (PF01443), Vmethyltransf (PF01660), Peptidase_C9 (PF01707)

## Gene Ontology
Biological process: transcription, DNA-dependent; viral RNA genome replication; suppression by virus of host RNA polymerase II activity; 7-methylguanosine mRNA capping
Cellular component: membrane; host cell plasma membrane; host cell nucleus; host cell filopodium; host cell cytoplasmic vesicle membrane
Molecular function: polynucleotide 5'-phosphatase activity; mRNA methyltransferase activity; cysteine-type peptidase activity; RNA-directed RNA polymerase activity; metal ion binding; polynucleotide adenylyltransferase activity; nucleoside-triphosphatase activity; RNA helicase activity; GTP binding; RNA binding; ATP binding